EC 2.1.1.164: demethylrebeccamycin-D-glucose O-methyltransferase (BRENDA)
Synonyms: rebeccamycin MT, rebeccamycin O-methyltransferase, RebM, RebM.
MetaCyc pathways: rebeccamycin biosynthesis

Protein:
- Lentzea aerocolonigenes [Singh 2014]
- rebM (Q8KZ94); Lentzea aerocolonigenes [Zhang 2006a, Zhang 2006b, Singh 2008]

Natural substrates and products:
- 4'-demethylrebeccamycin + S-adenosyl-L-methionine -> rebeccamycin + S-adenosyl-L-homocysteine; Lentzea aerocolonigenes [Zhang 2006b, Singh 2008, Singh 2014]
- 4'-demethylrebeccamycin + S-adenosyl-L-methionine -> rebeccamycin + S-adenosyl-L-homocysteine (last step in the biosynthesis of rebeccamycin); Lentzea aerocolonigenes [Zhang 2006a]

Substrates and products:
- RebM accepts a wide range of alternate substrates. Specifically, variation on the imide heterocycle by removal or addition of a bulky group is tolerated by RebM. Deoxygenation of the sugar moiety only slightly decreases RebM activity. RebM displays flexibility toward anomers and is able to process both alpha and beta-glycosidic analogues; Lentzea aerocolonigenes [Zhang 2006a]
- 3-bromo-11-beta-D-glucopyranosyl-11,12-dihydroindolo[2,3-a]carbazole + S-adenosyl-L-methionine -> ? + S-adenosyl-L-homocysteine; Lentzea aerocolonigenes [Zhang 2006a]
- 3-bromo-12-beta-D-glucopyranosyl-11,12-dihydroindolo[2,3-a]carbazole + S-adenosyl-L-methionine -> ? + S-adenosyl-L-homocysteine; Lentzea aerocolonigenes [Zhang 2006a]
- 4'-demethylrebeccamycin + S-adenosyl-L-methionine -> rebeccamycin + S-adenosyl-L-homocysteine; Lentzea aerocolonigenes [Zhang 2006a]
- dechlorinated 4'-demethyl-rebeccamycin + 5'-[[(3S)-3-amino-3-carboxypropyl](2-iodoethyl)ammonio]-5'-deoxyadenosine -> dechlorinated rebeccamycin + ?; Lentzea aerocolonigenes [Zhang 2006b]
- dechlorinated 4'-demethyl-rebeccamycin + S-adenosyl-L-methionine -> dechlorinated rebeccamycin + S-adenosyl-L-homocysteine; Lentzea aerocolonigenes [Zhang 2006a, Zhang 2006b]
- dechlorinated 5-deoxo-4'-demethyl-rebeccamycin + S-adenosyl-L-methionine -> ? + S-adenosyl-L-homocysteine; Lentzea aerocolonigenes [Zhang 2006a]
- dechlorinated 6-[3-(1H-imidazol-1-yl)propyl]-4'-demethyl-rebeccamycin + S-adenosyl-L-methionine -> ? + S-adenosyl-L-homocysteine; Lentzea aerocolonigenes [Zhang 2006a]
- dechlorinated 6-methyl-2'-deoxy-4'-demethyl-alpha-D-Glc-rebeccamycin + S-adenosyl-L-methionine -> ? + S-adenosyl-L-homocysteine; Lentzea aerocolonigenes [Zhang 2006a]
- dechlorinated 6-methyl-2'-deoxy-4'-demethyl-rebeccamycin + S-adenosyl-L-methionine -> ? + S-adenosyl-L-homocysteine; Lentzea aerocolonigenes [Zhang 2006a]
- dechlorinated 7-deoxo-4'-demethyl-rebeccamycin + S-adenosyl-L-methionine -> ? + S-adenosyl-L-homocysteine; Lentzea aerocolonigenes [Zhang 2006a]

Metals and ions:
- RebM activity is not enhanced by divalent metals; Lentzea aerocolonigenes [Zhang 2006a]

Inhibitors (-):
- Ca2+ (1 mM, 8% inhibition); Lentzea aerocolonigenes [Zhang 2006a]
- Co2+ (1 mM, 87% inhibition); Lentzea aerocolonigenes [Zhang 2006a]
- Cu2+ (1 mM, 93% inhibition); Lentzea aerocolonigenes [Zhang 2006a]
- EDTA (1 mM, 5% inhibition); Lentzea aerocolonigenes [Zhang 2006a]
- Fe2+ (1 mM, 17% inhibition); Lentzea aerocolonigenes [Zhang 2006a]
- Mg2+ (1 mM, 3% inhibition); Lentzea aerocolonigenes [Zhang 2006a]
- Mn2+ (1 mM, 48% inhibition); Lentzea aerocolonigenes [Zhang 2006a]
- Ni2+ (1 mM, complete inhibition); Lentzea aerocolonigenes [Zhang 2006a]
- Zn2+ (1 mM, complete inhibition); Lentzea aerocolonigenes [Zhang 2006a]

KM:
- 0.0021 mM for dechlorinated 4'-demethyl-rebeccamycin (pH 8.0, 30°C); Lentzea aerocolonigenes [Zhang 2006a]
- 0.0112 mM for 4'-demethylrebeccamycin (pH 8.0, 25°C, mutant enzyme H140A); Lentzea aerocolonigenes [Singh 2008]
- 0.012 mM for S-adenosyl-L-methionine (pH 8.0, 25°C, wild-type enzyme); Lentzea aerocolonigenes [Singh 2008]
- 0.012 mM for S-adenosyl-L-methionine (pH 8.0, 30°C, cosubstrate: dechlorinated 4'-demethyl-rebeccamycin); Lentzea aerocolonigenes [Zhang 2006a]
- 0.016 mM for 4'-demethylrebeccamycin (pH 8.0, 25°C, mutant enzyme W134Y); Lentzea aerocolonigenes [Singh 2008]
- 0.017 mM for 4'-demethylrebeccamycin (pH 8.0, 25°C, mutant enzyme C70S); Lentzea aerocolonigenes [Singh 2008]
- 0.017 mM for S-adenosyl-L-methionine (pH 8.0, 25°C, mutant enzyme C70A); Lentzea aerocolonigenes [Singh 2008]
- 0.018 mM for S-adenosyl-L-methionine (pH 8.0, 25°C, mutant enzyme S138A); Lentzea aerocolonigenes [Singh 2008]
- 0.021 mM for 4'-demethylrebeccamycin (pH 8.0, 25°C, mutant enzyme S138A); Lentzea aerocolonigenes [Singh 2008]
- 0.0215 mM for 4'-demethylrebeccamycin (pH 8.0, 25°C, mutant enzyme L136V); Lentzea aerocolonigenes [Singh 2008]
- 0.0225 mM for 4'-demethylrebeccamycin (pH 8.0, 25°C, mutant enzyme C70A); Lentzea aerocolonigenes [Singh 2008]
- 0.0311 mM for S-adenosyl-L-methionine (pH 8.0, 25°C, mutant enzyme H140A); Lentzea aerocolonigenes [Singh 2008]
- 0.032 mM for 4'-demethylrebeccamycin (pH 8.0, 25°C, mutant enzyme D166A); Lentzea aerocolonigenes [Singh 2008]
- 0.032 mM for S-adenosyl-L-methionine (pH 8.0, 25°C, mutant enzyme W134Y); Lentzea aerocolonigenes [Singh 2008]
- 0.0345 mM for S-adenosyl-L-methionine (pH 8.0, 25°C, mutant enzyme C70S); Lentzea aerocolonigenes [Singh 2008]
- 0.0355 mM for 4'-demethylrebeccamycin (pH 8.0, 25°C, wild-type enzyme); Lentzea aerocolonigenes [Singh 2008]
- 0.0535 mM for 4'-demethylrebeccamycin (pH 8.0, 25°C, mutant enzyme P75S); Lentzea aerocolonigenes [Singh 2008]
- 0.056 mM for S-adenosyl-L-methionine (pH 8.0, 25°C, mutant enzyme L136V); Lentzea aerocolonigenes [Singh 2008]
- 0.0798 mM for 4'-demethylrebeccamycin (pH 8.0, 25°C, mutant enzyme H141A); Lentzea aerocolonigenes [Singh 2008]
- 0.0943 mM for S-adenosyl-L-methionine (pH 8.0, 25°C, mutant enzyme H141A); Lentzea aerocolonigenes [Singh 2008]
- 0.162 mM for S-adenosyl-L-methionine (pH 8.0, 25°C, mutant enzyme D166A); Lentzea aerocolonigenes [Singh 2008]
- 0.162 mM for S-adenosyl-L-methionine (pH 8.0, 25°C, mutant enzyme P75S); Lentzea aerocolonigenes [Singh 2008]

kcat:
- 0.0023 s-1 for S-adenosyl-L-methionine (pH 8.0, 25°C, mutant enzyme H140A); Lentzea aerocolonigenes [Singh 2008]
- 0.005 s-1 for S-adenosyl-L-methionine (pH 8.0, 25°C, mutant enzyme D166A); Lentzea aerocolonigenes [Singh 2008]
- 0.0063 s-1 for S-adenosyl-L-methionine (pH 8.0, 25°C, mutant enzyme P75S); Lentzea aerocolonigenes [Singh 2008]
- 0.01 s-1 for S-adenosyl-L-methionine (pH 8.0, 25°C, mutant enzyme H141A); Lentzea aerocolonigenes [Singh 2008]
- 0.017 s-1 for S-adenosyl-L-methionine (pH 8.0, 25°C, mutant enzyme W134Y); Lentzea aerocolonigenes [Singh 2008]
- 0.023 s-1 for S-adenosyl-L-methionine (pH 8.0, 25°C, mutant enzyme S138A); Lentzea aerocolonigenes [Singh 2008]
- 0.025 s-1 for S-adenosyl-L-methionine (pH 8.0, 25°C, mutant enzyme L136V); Lentzea aerocolonigenes [Singh 2008]
- 0.047 s-1 for dechlorinated 4'-demethyl-rebeccamycin (pH 8.0, 30°C); Lentzea aerocolonigenes [Zhang 2006a]
- 0.047 s-1 for S-adenosyl-L-methionine (pH 8.0, 25°C, wild-type enzyme); Lentzea aerocolonigenes [Singh 2008]
- 0.047 s-1 for S-adenosyl-L-methionine (pH 8.0, 30°C, cosubstrate: dechlorinated 4'-demethyl-rebeccamycin); Lentzea aerocolonigenes [Zhang 2006a]
- 0.048 s-1 for S-adenosyl-L-methionine (pH 8.0, 25°C, mutant enzyme C70A); Lentzea aerocolonigenes [Singh 2008]
- 0.072 s-1 for S-adenosyl-L-methionine (pH 8.0, 25°C, mutant enzyme C70S); Lentzea aerocolonigenes [Singh 2008]

kcat/KM:
- 0.031 mM-1 s-1 for S-adenosyl-L-methionine (pH 8.0, 25°C, mutant enzyme D166A); Lentzea aerocolonigenes [Singh 2008]
- 0.031 mM-1 s-1 for S-adenosyl-L-methionine (pH 8.0, 25°C, mutant enzyme H140A/H141A); Lentzea aerocolonigenes [Singh 2008]
- 0.039 mM-1 s-1 for S-adenosyl-L-methionine (pH 8.0, 25°C, mutant enzyme P75S); Lentzea aerocolonigenes [Singh 2008]
- 0.074 mM-1 s-1 for S-adenosyl-L-methionine (pH 8.0, 25°C, mutant enzyme H140A); Lentzea aerocolonigenes [Singh 2008]
- 0.11 mM-1 s-1 for S-adenosyl-L-methionine (pH 8.0, 25°C, mutant enzyme H141A); Lentzea aerocolonigenes [Singh 2008]
- 0.45 mM-1 s-1 for S-adenosyl-L-methionine (pH 8.0, 25°C, mutant enzyme L136V); Lentzea aerocolonigenes [Singh 2008]
- 0.53 mM-1 s-1 for S-adenosyl-L-methionine (pH 8.0, 25°C, mutant enzyme W134Y); Lentzea aerocolonigenes [Singh 2008]
- 1.28 mM-1 s-1 for S-adenosyl-L-methionine (pH 8.0, 25°C, mutant enzyme S138A); Lentzea aerocolonigenes [Singh 2008]
- 2.09 mM-1 s-1 for S-adenosyl-L-methionine (pH 8.0, 25°C, mutant enzyme C70S); Lentzea aerocolonigenes [Singh 2008]
- 2.8 mM-1 s-1 for S-adenosyl-L-methionine (pH 8.0, 25°C, mutant enzyme C70A); Lentzea aerocolonigenes [Singh 2008]
- 3.9 mM-1 s-1 for S-adenosyl-L-methionine (pH 8.0, 25°C, wild-type enzyme); Lentzea aerocolonigenes [Singh 2008]

Function:
- metabolism (the enzyme is involved in rebeccamycin biosynthesis); Lentzea aerocolonigenes [Singh 2014]

Expression:
- up-regulated (RebM expression is induced by the addition of isopropyl-beta-D-thiogalactopyranoside (0.4 mm final concentration)); Lentzea aerocolonigenes [Zhang 2006a]

Variants:
- C70A (kcat for S-adenosyl-L-methionine is nearly identical to wild-type value); Lentzea aerocolonigenes [Singh 2008]
- C70S (kcat for S-adenosyl-L-methionine is 1.53fold higher than wild-type value); Lentzea aerocolonigenes [Singh 2008]
- D166A (kcat for S-adenosyl-L-methionine is 10% of wild-type value); Lentzea aerocolonigenes [Singh 2008]
- H140A (kcat for S-adenosyl-L-methionine is 5% of wild-type value); Lentzea aerocolonigenes [Singh 2008]
- H141A (kcat for S-adenosyl-L-methionine is 21% of wild-type value); Lentzea aerocolonigenes [Singh 2008]
- H149A/H141A (activity is below the detection limit); Lentzea aerocolonigenes [Singh 2008]
- L136V (kcat for S-adenosyl-L-methionine is 54% of wild-type value); Lentzea aerocolonigenes [Singh 2008]
- P75S (although properly folded based upon CD spectroscopy, the mutant displays a substantially reduced affinity for AdoMet (about 10fold increase in Km). kcat for S-adenosyl-L-methionine is 13% of wild-type value); Lentzea aerocolonigenes [Singh 2008]
- S138A (kcat for S-adenosyl-L-methionine is 49% of wild-type value); Lentzea aerocolonigenes [Singh 2008]
- W134Y (kcat for S-adenosyl-L-methionine is 35% of wild-type value); Lentzea aerocolonigenes [Singh 2008]

Subunits:
- monomer (1 * 31400, calculated from sequence); Lentzea aerocolonigenes [Zhang 2006a]
- monomer (1 * 32000, SDS-PAGE); Lentzea aerocolonigenes [Zhang 2006a]

Molecular weight:
- 31400 Da (1 * 31400, calculated from sequence); Lentzea aerocolonigenes [Zhang 2006a]
- 32000 Da (1 * 32000, SDS-PAGE); Lentzea aerocolonigenes [Zhang 2006a]

pH optimum:
- 6.5-8 (functional over a broader pH range from pH 6.5 to above 8.0); Lentzea aerocolonigenes [Zhang 2006a]

Crystal structure:
- hanging drop vapor diffusion method at 20°C. The 2.65 A crystal structure of the rebeccamycin 4'-O-methyltransferase RebM in complex with S-adenosyl-L-homocysteine reveals RebM to adopt a typical S-adenosyl methionine binding fold of small molecule O-methyltransferases and display a weak dimerization domain unique to methyltransferases; Lentzea aerocolonigenes [Singh 2008]

Names used:
- rebeccamycin MT; Lentzea aerocolonigenes [Singh 2014]
- rebeccamycin O-methyltransferase; Lentzea aerocolonigenes [Singh 2014]
- RebM; Lentzea aerocolonigenes [Zhang 2006a, Zhang 2006b, Singh 2008]
- RebM.; Lentzea aerocolonigenes [Singh 2014]

References:
[Zhang 2006a] Zhang, C.; Albermann, C.; Fu, X.; Peters, N.R.; Chisholm, J.D.; Zhang, G.; Gilbert, E.J.; Wang, P.G.; van Vranken, D.L.; Thorson, J.S. RebG- and RebM-catalyzed indolocarbazole diversification (2006), Chembiochem, 7, 795-804.
[Zhang 2006b] Zhang, C.; Weller, R.L.; Thorson, J.S.; Rajski, S.R. Natural product diversification using a non-natural cofactor analogue of S-adenosyl-L-methionine (2006), J. Am. Chem. Soc., 128, 2760-2761.
[Singh 2008] Singh, S.; McCoy, J.G.; Zhang, C.; Bingman, C.A.; Phillips, G.N. Jr.; Thorson, J.S. Structure and mechanism of the rebeccamycin sugar 4'-O-methyltransferase RebM (2008), J. Biol. Chem., 283, 22628-22636.
[Singh 2014] Singh, S.; Zhang, J.; Huber, T.D.; Sunkara, M.; Hurley, K.; Goff, R.D.; Wang, G.; Zhang, W.; Liu, C.; Rohr, J.; Van Lanen, S.G.; Morris, A.J.; Thorson, J.S. Facile chemoenzymatic strategies for the synthesis and utilization of S-adenosyl-(L)-methionine analogues (2014), Angew. Chem. Int. Ed. Engl., 53, 3965-3969.